MNXR184984: reaction in the MetaNetX namespace

Reaction: 24-methylenecycloartanol (MNXM1108276) + 2 FERROCYTOCHROME-B5 (MNXM726613) + O2 (MNXM735438) = 4alpha-hydroxymethyl,4beta,14alpha-dimethyl-9beta,19-cyclo-5alpha-ergost-24(24(1))-en-3beta-ol (MNXM726088) + 2 FERRICYTOCHROME-B5 (MNXM726595) + H2O (WATER)
Not balanced or not checked.

The same reaction in each source database:
- ModelSEED rxn43134: O2 + 2 H+ + 24-Methylenecycloartanol + 2 FERROCYTOCHROME-B5 = H2O + 4alpha-hydroxymethyl,4beta,14alpha-dimethyl-9beta,19-cyclo-5alpha-ergost-24(241)-en-3beta-ol + 2 FERRICYTOCHROME-B5
